Relations of Homo sapiens TMEM30B in Comparative Toxicogenomics Database, through Pathway Commons
Gene-to-gene relations here were derived automatically, often by joining two papers through a shared chemical. They need not mean that one gene acts on the other.

TMEM30B has its expression controlled by INS [PMID 28628672]; NOG [PMID 27188386].
TMEM30B is affected by 17beta-estradiol [PMID 19484750]; 3-isobutyl-1-methyl-7H-xanthine [PMID 28628672]; 4,4'-sulfonyldiphenol [PMID 28628672]; Copper [PMID 20971185]; Lactic Acid [PMID 30851411]; aflatoxin B1 [PMID 27153756]; all-trans-retinoic acid [PMID 20488242, 21934132]; belinostat [PMID 26272509, 27188386]; benzo[a]pyrene [PMID 21839799, 27901495, 32234424]; bisphenol A [PMID 25181051, 27685785, 28628672]; bisphenol F [PMID 28628672]; calcitriol [PMID 26485663]; carbamazepine [PMID 25979313]; cyclosporin A [PMID 20106945]; dexamethasone [PMID 28628672]; dorsomorphin [PMID 27188386]; entinostat [PMID 26272509, 27188386]; indometacin [PMID 28628672]; mercury dibromide [PMID 26272509, 27188386]; p-chloromercuribenzoic acid [PMID 26272509, 27188386]; panobinostat [PMID 26272509, 27188386]; paracetamol [PMID 29067470]; phenylmercury acetate [PMID 26272509, 27188386]; silicon dioxide [PMID 23806026]; trichostatin A [PMID 24935251, 26272509, 27188386].
TMEM30B is affected by triclosan [PMID 30510588]; valproic acid [PMID 23179753, 24383497, 24935251, 26272509, 27188386].